6-hydroxy-allocryptopine (cpd35543) in ModelSEED biochemistry

formula C21H23NO6, charge 0, mass 385.416; SMILES COc1ccc2c(c1OC)CN(C)C(O)Cc1cc3c(cc1C(=O)C2)OCO3; InChIKey IILCKSYIKQRGAO-UHFFFAOYSA-N

MetaCyc CPD-14846

Formed in:
- O2 + Allocryptopine + Reduced flavin <=> H2O + H+ + Flavin + 6-hydroxy-allocryptopine (rxn42009)
Consumed in:
- 6-hydroxy-allocryptopine => 2 H2O + 12,13-dihydrochelerythrine (rxn42996)